Vehicle Emissions (part 5 of 15)
Homo sapiens, Comparative Toxicogenomics Database, MeSH D001335

- Vehicle Emissions promotes the reaction [oxidized-L-alpha-1-palmitoyl-2-arachidonoyl-sn-glycero-3-phosphorylcholine affects the expression of DNAJB11 mRNA] (PMID 17655762)
- oxidized-L-alpha-1-palmitoyl-2-arachidonoyl-sn-glycero-3-phosphorylcholine promotes the reaction [Vehicle Emissions affects the expression of DNAJB2 mRNA] (PMID 17655762)
- Vehicle Emissions promotes the reaction [oxidized-L-alpha-1-palmitoyl-2-arachidonoyl-sn-glycero-3-phosphorylcholine affects the expression of DNAJB2 mRNA] (PMID 17655762)
- oxidized-L-alpha-1-palmitoyl-2-arachidonoyl-sn-glycero-3-phosphorylcholine promotes the reaction [Vehicle Emissions affects the expression of DNAJB4 mRNA] (PMID 17655762)
- Vehicle Emissions promotes the reaction [oxidized-L-alpha-1-palmitoyl-2-arachidonoyl-sn-glycero-3-phosphorylcholine affects the expression of DNAJB4 mRNA] (PMID 17655762)
- oxidized-L-alpha-1-palmitoyl-2-arachidonoyl-sn-glycero-3-phosphorylcholine promotes the reaction [Vehicle Emissions affects the expression of DNAJB9 mRNA] (PMID 17655762)
- Vehicle Emissions promotes the reaction [oxidized-L-alpha-1-palmitoyl-2-arachidonoyl-sn-glycero-3-phosphorylcholine affects the expression of DNAJB9 mRNA] (PMID 17655762)
- 2-methyl-2H-pyrazole-3-carboxylic acid (2-methyl-4-o-tolylazophenyl)amide inhibits the reaction [Vehicle Emissions results in decreased expression of DNAJC10 mRNA] (PMID 28655636)
- 2-methyl-2H-pyrazole-3-carboxylic acid (2-methyl-4-o-tolylazophenyl)amide inhibits the reaction [Vehicle Emissions results in increased expression of DNAJC19 mRNA] (PMID 28655636)
- [Vehicle Emissions results in increased abundance of Particulate Matter] which results in increased expression of DNAJC6 mRNA (PMID 36877189)
- 2-methyl-2H-pyrazole-3-carboxylic acid (2-methyl-4-o-tolylazophenyl)amide inhibits the reaction [Vehicle Emissions results in increased expression of DNAJC7 mRNA] (PMID 28655636)
- oxidized-L-alpha-1-palmitoyl-2-arachidonoyl-sn-glycero-3-phosphorylcholine promotes the reaction [Vehicle Emissions affects the expression of DNAJC7 mRNA] (PMID 17655762)
- Vehicle Emissions promotes the reaction [oxidized-L-alpha-1-palmitoyl-2-arachidonoyl-sn-glycero-3-phosphorylcholine affects the expression of DNAJC7 mRNA] (PMID 17655762)
- Acetylcysteine inhibits the reaction [[Vehicle Emissions results in increased abundance of Particulate Matter] which results in decreased expression of DNMT1 protein] (PMID 31551408)
- [Vehicle Emissions results in increased abundance of Particulate Matter] which results in decreased expression of DNMT1 protein (PMID 31551408)
- Acetylcysteine inhibits the reaction [[Vehicle Emissions results in increased abundance of Particulate Matter] which results in decreased expression of DNMT3B protein] (PMID 31551408)
- [Vehicle Emissions results in increased abundance of Particulate Matter] which results in decreased expression of DNMT3B protein (PMID 31551408)
- [Vehicle Emissions results in increased abundance of Particulate Matter] which results in increased expression of DNPEP mRNA (PMID 36877189)
- [Vehicle Emissions results in increased abundance of Particulate Matter] which results in increased expression of DOCK4 mRNA (PMID 36877189)
- [Vehicle Emissions results in increased abundance of Particulate Matter] which affects the expression of DOCK7 mRNA (PMID 36877189)
- [Air Pollutants, Occupational results in increased abundance of Vehicle Emissions] which results in increased expression of DOCK9 mRNA (PMID 27809917)
- 2-methyl-2H-pyrazole-3-carboxylic acid (2-methyl-4-o-tolylazophenyl)amide inhibits the reaction [Vehicle Emissions results in decreased expression of DPP3 mRNA] (PMID 28655636)
- [Allergens co-treated with Vehicle Emissions] results in decreased expression of DPP4 mRNA (PMID 27283384)
- [[Vehicle Emissions results in decreased abundance of Particulate Matter] which co-treated with Allergens] results in increased expression of DPP4 mRNA (PMID 38851342)
- [Vehicle Emissions results in increased abundance of Particulate Matter] which results in decreased expression of DPY19L3 mRNA (PMID 36877189)
- 2-methyl-2H-pyrazole-3-carboxylic acid (2-methyl-4-o-tolylazophenyl)amide inhibits the reaction [Vehicle Emissions results in decreased expression of DPYSL2 mRNA] (PMID 28655636)
- [Vehicle Emissions results in increased abundance of Particulate Matter] which results in increased expression of DST mRNA (PMID 36877189)
- [Vehicle Emissions results in increased abundance of Particulate Matter] which results in increased expression of DTNBP1 mRNA (PMID 36877189)
- [Vehicle Emissions results in increased abundance of Particulate Matter] which results in increased expression of DTWD1 mRNA (PMID 36877189)
- 2-methyl-2H-pyrazole-3-carboxylic acid (2-methyl-4-o-tolylazophenyl)amide inhibits the reaction [Vehicle Emissions results in decreased expression of DTYMK mRNA] (PMID 28655636)
- oxidized-L-alpha-1-palmitoyl-2-arachidonoyl-sn-glycero-3-phosphorylcholine promotes the reaction [Vehicle Emissions affects the expression of DUSP1 mRNA] (PMID 17655762)
- Vehicle Emissions promotes the reaction [oxidized-L-alpha-1-palmitoyl-2-arachidonoyl-sn-glycero-3-phosphorylcholine affects the expression of DUSP1 mRNA] (PMID 17655762)
- 2-methyl-2H-pyrazole-3-carboxylic acid (2-methyl-4-o-tolylazophenyl)amide inhibits the reaction [Vehicle Emissions results in decreased expression of DXO mRNA] (PMID 28655636)
- [Vehicle Emissions results in increased abundance of Particulate Matter] which results in increased expression of DYNC1H1 mRNA (PMID 36877189)
- [Vehicle Emissions results in increased abundance of Particulate Matter] which results in increased expression of DYRK1A mRNA (PMID 36877189)
- [Vehicle Emissions results in increased abundance of Particulate Matter] which results in increased expression of DYRK1B mRNA (PMID 36877189)
- [Vehicle Emissions results in increased abundance of Particulate Matter] which results in increased expression of DYSF mRNA (PMID 36877189)
- [Vehicle Emissions results in increased abundance of Particulate Matter] which results in decreased expression of EAPP mRNA (PMID 36877189)
- [Vehicle Emissions results in increased abundance of Particulate Matter] which results in increased expression of ECHDC1 mRNA (PMID 36877189)
- [Vehicle Emissions results in increased abundance of Particulate Matter] which results in decreased expression of EDN1 mRNA (PMID 38156290)
- 2-methyl-2H-pyrazole-3-carboxylic acid (2-methyl-4-o-tolylazophenyl)amide inhibits the reaction [Vehicle Emissions results in decreased expression of EGFL7 mRNA] (PMID 28655636)
- AG 1879 inhibits the reaction [Vehicle Emissions results in increased phosphorylation of EGFR protein] (PMID 17028263)
- Butylated Hydroxyanisole inhibits the reaction [Vehicle Emissions results in increased phosphorylation of EGFR protein] (PMID 17028263)
- EGFR protein affects the reaction [Vehicle Emissions results in increased secretion of TGFA protein] (PMID 24555532)
- [Vehicle Emissions results in increased abundance of Particulate Matter] which results in increased expression of EGLN3 mRNA (PMID 36877189)
- EGR1 protein promotes the reaction [Vehicle Emissions results in increased expression of SLC3A2 mRNA] (PMID 26621329)
- EGR1 protein promotes the reaction [Vehicle Emissions results in increased expression of SLC7A5 mRNA] (PMID 26621329)
- [Vehicle Emissions results in increased abundance of Particulate Matter] which results in increased expression of EHMT1 mRNA (PMID 36877189)
- [Vehicle Emissions results in increased abundance of Particulate Matter] which results in increased expression of EHMT2 mRNA (PMID 36877189)
- [Vehicle Emissions results in increased abundance of Particulate Matter] which results in increased expression of EI24 mRNA (PMID 36877189)
- [Vehicle Emissions results in increased abundance of Particulate Matter] which results in increased expression of EIF1AY mRNA (PMID 36877189)
- [Vehicle Emissions results in increased abundance of Particulate Matter] which affects the expression of EIF3D mRNA (PMID 36877189)
- [Vehicle Emissions results in increased abundance of Particulate Matter] which results in increased expression of EIF3E mRNA (PMID 36877189)
- [Vehicle Emissions results in increased abundance of Particulate Matter] which results in increased expression of EIF3L mRNA (PMID 36877189)
- [Vehicle Emissions results in increased abundance of Particulate Matter] which results in decreased expression of EIF4A1 mRNA (PMID 36877189)
- [Vehicle Emissions results in increased abundance of Particulate Matter] which affects the expression of EIF4G1 mRNA (PMID 36877189)
- [Vehicle Emissions results in increased abundance of Particulate Matter] which results in decreased expression of EIF4H mRNA (PMID 36877189)
- [Vehicle Emissions results in increased abundance of Particulate Matter] which results in increased expression of EIF5 mRNA (PMID 36877189)
- 2-methyl-2H-pyrazole-3-carboxylic acid (2-methyl-4-o-tolylazophenyl)amide inhibits the reaction [Vehicle Emissions results in increased expression of EIF6 mRNA] (PMID 28655636)
- [Vehicle Emissions results in increased abundance of Particulate Matter] which results in increased expression of ELMO2 mRNA (PMID 36877189)
- [Vehicle Emissions results in increased abundance of Particulate Matter] which results in increased expression of ELP1 mRNA (PMID 36877189)
- [Vehicle Emissions results in increased abundance of Particulate Matter] which results in increased expression of EMB mRNA (PMID 36877189)
- [Air Pollutants, Occupational results in increased abundance of Vehicle Emissions] which results in increased expression of EML3 mRNA (PMID 27809917)
- 2-methyl-2H-pyrazole-3-carboxylic acid (2-methyl-4-o-tolylazophenyl)amide inhibits the reaction [Vehicle Emissions results in increased expression of ENOX2 mRNA] (PMID 28655636)
- [Vehicle Emissions results in increased abundance of Particulate Matter] which results in decreased expression of ENOX2 mRNA (PMID 36877189)
- [Vehicle Emissions results in increased abundance of Particulate Matter] which results in decreased expression of ENTR1 mRNA (PMID 36877189)
- Vehicle Emissions promotes the reaction [EP300 protein binds to PTGS2 promoter] (PMID 17395887)
- [Vehicle Emissions results in increased abundance of Particulate Matter] which results in decreased expression of EPB41L4A mRNA (PMID 38156290)
- [Vehicle Emissions results in increased abundance of Particulate Matter] which results in decreased expression of EPS15L1 mRNA (PMID 36877189)
- [Vehicle Emissions results in increased abundance of Particulate Matter] which results in increased expression of ERBB3 mRNA (PMID 36877189)
- oxidized-L-alpha-1-palmitoyl-2-arachidonoyl-sn-glycero-3-phosphorylcholine promotes the reaction [Vehicle Emissions affects the expression of ERBIN mRNA] (PMID 17655762)
- Vehicle Emissions promotes the reaction [oxidized-L-alpha-1-palmitoyl-2-arachidonoyl-sn-glycero-3-phosphorylcholine affects the expression of ERBIN mRNA] (PMID 17655762)
- 2-methyl-2H-pyrazole-3-carboxylic acid (2-methyl-4-o-tolylazophenyl)amide inhibits the reaction [Vehicle Emissions results in increased expression of ERICH5 mRNA] (PMID 28655636)
- oxidized-L-alpha-1-palmitoyl-2-arachidonoyl-sn-glycero-3-phosphorylcholine promotes the reaction [Vehicle Emissions affects the expression of ERP29 mRNA] (PMID 17655762)
- Vehicle Emissions promotes the reaction [oxidized-L-alpha-1-palmitoyl-2-arachidonoyl-sn-glycero-3-phosphorylcholine affects the expression of ERP29 mRNA] (PMID 17655762)
- oxidized-L-alpha-1-palmitoyl-2-arachidonoyl-sn-glycero-3-phosphorylcholine promotes the reaction [Vehicle Emissions affects the expression of ERP44 mRNA] (PMID 17655762)
- Vehicle Emissions promotes the reaction [oxidized-L-alpha-1-palmitoyl-2-arachidonoyl-sn-glycero-3-phosphorylcholine affects the expression of ERP44 mRNA] (PMID 17655762)
- alpha-naphthoflavone inhibits the reaction [Vehicle Emissions analog inhibits the reaction [Estradiol binds to ESR1 protein]] (PMID 15253042)
- Vehicle Emissions analog inhibits the reaction [Estradiol binds to ESR1 protein] (PMID 15253042)
- [Vehicle Emissions results in increased abundance of Particulate Matter] which results in increased expression of ESR1 mRNA (PMID 36877189)
- 2-methyl-2H-pyrazole-3-carboxylic acid (2-methyl-4-o-tolylazophenyl)amide inhibits the reaction [Vehicle Emissions results in decreased expression of ESRP1 mRNA] (PMID 28655636)
- [Vehicle Emissions results in increased abundance of Particulate Matter] which results in decreased expression of ESRP1 mRNA (PMID 36877189)
- 2-methyl-2H-pyrazole-3-carboxylic acid (2-methyl-4-o-tolylazophenyl)amide inhibits the reaction [Vehicle Emissions results in decreased expression of ETFDH mRNA] (PMID 28655636)
- 2-methyl-2H-pyrazole-3-carboxylic acid (2-methyl-4-o-tolylazophenyl)amide inhibits the reaction [Vehicle Emissions results in decreased expression of ETS1 mRNA] (PMID 28655636)
- 2-methyl-2H-pyrazole-3-carboxylic acid (2-methyl-4-o-tolylazophenyl)amide inhibits the reaction [Vehicle Emissions results in decreased expression of EVI5L mRNA] (PMID 28655636)
- [Vehicle Emissions results in increased abundance of Particulate Matter] which results in increased expression of EXD2 mRNA (PMID 36877189)
- [Vehicle Emissions results in increased abundance of Particulate Matter] which results in increased expression of EXOC2 mRNA (PMID 36877189)
- [Vehicle Emissions results in increased abundance of Particulate Matter] which results in increased expression of EXOC5 mRNA (PMID 36877189)
- 2-methyl-2H-pyrazole-3-carboxylic acid (2-methyl-4-o-tolylazophenyl)amide inhibits the reaction [Vehicle Emissions results in increased expression of EXOSC2 mRNA] (PMID 28655636)
- [Vehicle Emissions results in increased abundance of Particulate Matter] which results in increased expression of EXPH5 mRNA (PMID 36877189)
- Acetylcysteine inhibits the reaction [[Vehicle Emissions results in increased abundance of Particulate Matter] which results in decreased expression of EZH2 protein] (PMID 31551408)
- [Vehicle Emissions results in increased abundance of Particulate Matter] which results in decreased expression of EZH2 protein (PMID 31551408)
- [[Vehicle Emissions results in increased abundance of Air Pollutants] which results in increased abundance of Carbon Monoxide] which results in decreased expression of EZR protein (PMID 37141245)
- [[Vehicle Emissions results in increased abundance of Air Pollutants] which results in increased abundance of Nitrogen Dioxide] which results in decreased expression of EZR protein (PMID 37141245)
- [[Vehicle Emissions results in increased abundance of Air Pollutants] which results in increased abundance of Particulate Matter] which results in decreased expression of EZR protein (PMID 37141245)
- [[Vehicle Emissions results in increased abundance of Air Pollutants] which results in increased abundance of Soot] which results in decreased expression of EZR protein (PMID 37141245)
- F2RL1 mRNA promotes the reaction [Vehicle Emissions results in increased expression of IL6 mRNA] (PMID 26160521)
- F2RL1 mutant form inhibits the reaction [Vehicle Emissions results in increased expression of MMP1 mRNA] (PMID 21245013)
- F2RL1 mutant form inhibits the reaction [Vehicle Emissions results in increased secretion of MMP1 protein] (PMID 21245013)
- F2RL1 protein modified form promotes the reaction [Vehicle Emissions results in increased expression of MMP1 mRNA] (PMID 21245013)
- F2RL1 protein modified form promotes the reaction [Vehicle Emissions results in increased secretion of MMP1 protein] (PMID 21245013)
- TRPV4 mutant form inhibits the reaction [F2RL1 protein modified form promotes the reaction [Vehicle Emissions results in increased expression of MMP1 mRNA]] (PMID 21245013)
- 2-methyl-2H-pyrazole-3-carboxylic acid (2-methyl-4-o-tolylazophenyl)amide inhibits the reaction [Vehicle Emissions results in decreased expression of FAAP20 mRNA] (PMID 28655636)
- oxidized-L-alpha-1-palmitoyl-2-arachidonoyl-sn-glycero-3-phosphorylcholine promotes the reaction [Vehicle Emissions affects the expression of FAF1 mRNA] (PMID 17655762)
- Vehicle Emissions promotes the reaction [oxidized-L-alpha-1-palmitoyl-2-arachidonoyl-sn-glycero-3-phosphorylcholine affects the expression of FAF1 mRNA] (PMID 17655762)
- [[Vehicle Emissions results in decreased abundance of Particulate Matter] which co-treated with Allergens] results in increased expression of FAIM2 mRNA (PMID 38851342)
- 2-methyl-2H-pyrazole-3-carboxylic acid (2-methyl-4-o-tolylazophenyl)amide inhibits the reaction [Vehicle Emissions results in increased expression of FAM110A mRNA] (PMID 28655636)
- [Vehicle Emissions results in increased abundance of Particulate Matter] which results in decreased expression of FAM114A2 mRNA (PMID 36877189)
- [[Vehicle Emissions results in increased abundance of Particulate Matter] which co-treated with Allergens] results in increased expression of FAM117B mRNA (PMID 38851342)
- [Vehicle Emissions results in increased abundance of Particulate Matter] which results in decreased expression of FAM161B mRNA (PMID 36877189)
- [Vehicle Emissions results in increased abundance of Particulate Matter] which results in decreased expression of FAM200B mRNA (PMID 36877189)
- [Vehicle Emissions results in increased abundance of Particulate Matter] which results in increased expression of FAM210A mRNA (PMID 36877189)
- [[Vehicle Emissions results in decreased abundance of Particulate Matter] which co-treated with Allergens] results in increased expression of FAM83D mRNA (PMID 38851342)
- [Vehicle Emissions results in increased abundance of Particulate Matter] which results in increased expression of FAR2 mRNA (PMID 36877189)
- [Vehicle Emissions results in increased abundance of Particulate Matter] which results in decreased expression of FAU mRNA (PMID 36877189)
- [Vehicle Emissions results in increased abundance of Particulate Matter] which results in decreased expression of FBL mRNA (PMID 36877189)
- [Vehicle Emissions results in increased abundance of Particulate Matter] which results in increased expression of FBP1 mRNA (PMID 31099309)
- [Vehicle Emissions results in increased abundance of Particulate Matter] which results in decreased expression of FBXL12 mRNA (PMID 36877189)
- 2-methyl-2H-pyrazole-3-carboxylic acid (2-methyl-4-o-tolylazophenyl)amide inhibits the reaction [Vehicle Emissions results in decreased expression of FBXL9P mRNA] (PMID 28655636)
- [Vehicle Emissions results in increased abundance of Particulate Matter] which results in increased expression of FBXO34 mRNA (PMID 36877189)
- [Vehicle Emissions results in increased abundance of Particulate Matter] which results in increased expression of FBXW8 mRNA (PMID 36877189)
- FCAMR gene SNP results in increased susceptibility to [Vehicle Emissions results in increased abundance of Air Pollutants] (PMID 28355232)
- [Allergens co-treated with Vehicle Emissions] results in decreased expression of FCER1A mRNA (PMID 27283384)
- [Allergens co-treated with Vehicle Emissions] results in decreased expression of FCGR2A mRNA (PMID 27283384)
- oxidized-L-alpha-1-palmitoyl-2-arachidonoyl-sn-glycero-3-phosphorylcholine promotes the reaction [Vehicle Emissions affects the expression of FCGRT mRNA] (PMID 17655762)
- Vehicle Emissions promotes the reaction [oxidized-L-alpha-1-palmitoyl-2-arachidonoyl-sn-glycero-3-phosphorylcholine affects the expression of FCGRT mRNA] (PMID 17655762)
- [Vehicle Emissions results in increased abundance of Particulate Matter] which results in increased expression of FDXR mRNA (PMID 36877189)
- [Vehicle Emissions results in increased abundance of Particulate Matter] which results in increased expression of FECH mRNA (PMID 36877189)
- oxidized-L-alpha-1-palmitoyl-2-arachidonoyl-sn-glycero-3-phosphorylcholine promotes the reaction [Vehicle Emissions affects the expression of FERMT2 mRNA] (PMID 17655762)
- Vehicle Emissions promotes the reaction [oxidized-L-alpha-1-palmitoyl-2-arachidonoyl-sn-glycero-3-phosphorylcholine affects the expression of FERMT2 mRNA] (PMID 17655762)
- [Vehicle Emissions results in increased abundance of Particulate Matter] which results in decreased expression of FEZ2 mRNA (PMID 36877189)
- FGB gene SNP affects the reaction [Vehicle Emissions results in increased expression of IL6 protein] (PMID 19750100)
- [Vehicle Emissions results in increased abundance of Particulate Matter] which results in increased expression of FGF1 mRNA (PMID 36877189)
- [Vehicle Emissions results in increased abundance of Particulate Matter] which results in increased expression of FGFR2 mRNA (PMID 36877189)
- [Vehicle Emissions results in increased abundance of Particulate Matter] which results in decreased expression of FIG4 mRNA (PMID 36877189)
- 2-methyl-2H-pyrazole-3-carboxylic acid (2-methyl-4-o-tolylazophenyl)amide inhibits the reaction [Vehicle Emissions results in decreased expression of FKBP2 mRNA] (PMID 28655636)
- oxidized-L-alpha-1-palmitoyl-2-arachidonoyl-sn-glycero-3-phosphorylcholine promotes the reaction [Vehicle Emissions affects the expression of FKBP4 mRNA] (PMID 17655762)
- Vehicle Emissions promotes the reaction [oxidized-L-alpha-1-palmitoyl-2-arachidonoyl-sn-glycero-3-phosphorylcholine affects the expression of FKBP4 mRNA] (PMID 17655762)
- [Allergens co-treated with Vehicle Emissions] results in increased expression of FKBP5 mRNA (PMID 27283384)
- [Vehicle Emissions results in increased abundance of Particulate Matter] which affects the expression of FKTN mRNA (PMID 36877189)
- oxidized-L-alpha-1-palmitoyl-2-arachidonoyl-sn-glycero-3-phosphorylcholine promotes the reaction [Vehicle Emissions affects the expression of FLRT2 mRNA] (PMID 17655762)
- Vehicle Emissions promotes the reaction [oxidized-L-alpha-1-palmitoyl-2-arachidonoyl-sn-glycero-3-phosphorylcholine affects the expression of FLRT2 mRNA] (PMID 17655762)
- oxidized-L-alpha-1-palmitoyl-2-arachidonoyl-sn-glycero-3-phosphorylcholine promotes the reaction [Vehicle Emissions affects the expression of FN1 mRNA] (PMID 17655762)
- Vehicle Emissions promotes the reaction [oxidized-L-alpha-1-palmitoyl-2-arachidonoyl-sn-glycero-3-phosphorylcholine affects the expression of FN1 mRNA] (PMID 17655762)
- [Air Pollutants, Occupational results in increased abundance of Vehicle Emissions] which results in increased expression of FNBP4 mRNA (PMID 27809917)
- [Vehicle Emissions results in increased abundance of Particulate Matter] which results in decreased expression of FNIP1 mRNA (PMID 36877189)
- [Vehicle Emissions results in increased abundance of Particulate Matter] which results in decreased expression of FOCAD mRNA (PMID 36877189)
- Fish Oils inhibits the reaction [[Vehicle Emissions results in increased abundance of Particulate Matter] which results in increased expression of FOS protein] (PMID 30669248)
- [Vehicle Emissions results in increased abundance of Particulate Matter] which results in increased expression of FOS protein (PMID 30669248)
- 2-methyl-2H-pyrazole-3-carboxylic acid (2-methyl-4-o-tolylazophenyl)amide inhibits the reaction [Vehicle Emissions results in decreased expression of FOXJ1 mRNA] (PMID 28655636)
- [Vehicle Emissions results in increased abundance of Particulate Matter] which affects the expression of FOXJ3 mRNA (PMID 36877189)
- [Vehicle Emissions results in increased abundance of Particulate Matter] which results in decreased expression of FOXN3 mRNA (PMID 36877189)
- 2-methyl-2H-pyrazole-3-carboxylic acid (2-methyl-4-o-tolylazophenyl)amide inhibits the reaction [Vehicle Emissions results in decreased expression of FRMD5 mRNA] (PMID 28655636)
- 2-methyl-2H-pyrazole-3-carboxylic acid (2-methyl-4-o-tolylazophenyl)amide inhibits the reaction [Vehicle Emissions results in decreased expression of FSD1L mRNA] (PMID 28655636)
- oxidized-L-alpha-1-palmitoyl-2-arachidonoyl-sn-glycero-3-phosphorylcholine promotes the reaction [Vehicle Emissions affects the expression of FTH1 mRNA] (PMID 17655762)
- Vehicle Emissions promotes the reaction [oxidized-L-alpha-1-palmitoyl-2-arachidonoyl-sn-glycero-3-phosphorylcholine affects the expression of FTH1 mRNA] (PMID 17655762)
- [Vehicle Emissions results in increased abundance of Particulate Matter] which results in increased expression of FTL mRNA (PMID 38156290)
- [Vehicle Emissions results in increased abundance of Particulate Matter] which results in increased expression of FTLP3 mRNA (PMID 38156290)
- [Vehicle Emissions results in increased abundance of Particulate Matter] which results in increased expression of FUT8 mRNA (PMID 36877189)
- [[Vehicle Emissions results in increased abundance of Particulate Matter] which co-treated with Allergens] results in decreased expression of FXYD1 mRNA (PMID 38851342)
- [Allergens co-treated with Vehicle Emissions] results in increased expression of FYN mRNA (PMID 27283384)
- [Vehicle Emissions results in increased abundance of Particulate Matter] which results in increased expression of FZD3 mRNA (PMID 36877189)
- [[Vehicle Emissions results in increased abundance of Particulate Matter] which co-treated with Allergens] results in increased expression of FZD5 mRNA (PMID 38851342)
- [Vehicle Emissions results in increased abundance of Particulate Matter] which results in decreased expression of G3BP1 mRNA (PMID 36877189)
- [Vehicle Emissions results in increased abundance of Particulate Matter] which results in increased expression of GABARAPL2 mRNA (PMID 36877189)
- 2-methyl-2H-pyrazole-3-carboxylic acid (2-methyl-4-o-tolylazophenyl)amide inhibits the reaction [Vehicle Emissions results in decreased expression of GABBR2 mRNA] (PMID 28655636)
- [Vehicle Emissions results in increased abundance of Particulate Matter] which results in decreased expression of GABPB1 mRNA (PMID 36877189)
- Acetylcysteine inhibits the reaction [Vehicle Emissions results in increased expression of GADD45A mRNA] (PMID 18849615)
- oxidized-L-alpha-1-palmitoyl-2-arachidonoyl-sn-glycero-3-phosphorylcholine promotes the reaction [Vehicle Emissions affects the expression of GADD45A mRNA] (PMID 17655762)
- Vehicle Emissions promotes the reaction [oxidized-L-alpha-1-palmitoyl-2-arachidonoyl-sn-glycero-3-phosphorylcholine affects the expression of GADD45A mRNA] (PMID 17655762)
- oxidized-L-alpha-1-palmitoyl-2-arachidonoyl-sn-glycero-3-phosphorylcholine promotes the reaction [Vehicle Emissions affects the expression of GADD45B mRNA] (PMID 17655762)
- Vehicle Emissions promotes the reaction [oxidized-L-alpha-1-palmitoyl-2-arachidonoyl-sn-glycero-3-phosphorylcholine affects the expression of GADD45B mRNA] (PMID 17655762)
- 2-methyl-2H-pyrazole-3-carboxylic acid (2-methyl-4-o-tolylazophenyl)amide inhibits the reaction [Vehicle Emissions results in decreased expression of GALK2 mRNA] (PMID 28655636)
- [Vehicle Emissions results in increased abundance of Particulate Matter] which results in increased expression of GALK2 mRNA (PMID 36877189)
- 2-methyl-2H-pyrazole-3-carboxylic acid (2-methyl-4-o-tolylazophenyl)amide inhibits the reaction [Vehicle Emissions results in increased expression of GALNT14 mRNA] (PMID 28655636)
- [Vehicle Emissions results in increased abundance of Particulate Matter] which results in decreased expression of GAPVD1 mRNA (PMID 36877189)
- 2-methyl-2H-pyrazole-3-carboxylic acid (2-methyl-4-o-tolylazophenyl)amide inhibits the reaction [Vehicle Emissions results in decreased expression of GAREM1 mRNA] (PMID 28655636)
- [Vehicle Emissions results in increased abundance of Particulate Matter] which results in decreased expression of GARS1 mRNA (PMID 36877189)
- [Vehicle Emissions results in increased abundance of Particulate Matter] which results in increased expression of GATAD2A mRNA (PMID 36877189)
- [Vehicle Emissions results in increased abundance of Particulate Matter] which results in decreased expression of GCLC mRNA (PMID 37832483)
- [Vehicle Emissions results in increased abundance of Particulate Matter] which results in decreased expression of GCLC protein (PMID 37832483)
- GEMIN4 gene SNP affects the susceptibility to Vehicle Emissions (PMID 26724585)
- [Vehicle Emissions results in increased abundance of Particulate Matter] which results in increased expression of GFM1 mRNA (PMID 36877189)
- [Vehicle Emissions results in increased abundance of Particulate Matter] which results in decreased expression of GFM2 mRNA (PMID 36877189)
- [Vehicle Emissions results in increased abundance of Particulate Matter] which results in decreased expression of GGT1 mRNA (PMID 36877189)
- [Vehicle Emissions results in increased abundance of Particulate Matter] which results in decreased expression of GIGYF2 mRNA (PMID 36877189)
- [Vehicle Emissions results in increased abundance of Particulate Matter] which results in decreased expression of GJC1 mRNA (PMID 36877189)
- Acetylcysteine inhibits the reaction [[Vehicle Emissions results in increased abundance of Particulate Matter] which results in increased activity of GLB1 protein] (PMID 31551408)
- Fish Oils inhibits the reaction [[Vehicle Emissions results in increased abundance of Particulate Matter] which results in increased activity of GLB1 protein] (PMID 30669248)
- KDM2A protein affects the reaction [[Vehicle Emissions results in increased abundance of Particulate Matter] which results in increased activity of GLB1 protein] (PMID 31551408)
- TET1 protein affects the reaction [[Vehicle Emissions results in increased abundance of Particulate Matter] which results in increased activity of GLB1 protein] (PMID 31551408)
